EC 6.3.1, Acid-D-ammonia (or amine) ligases (amide synthases) (SABIO-RK enzyme)
Class: Ligases > Forming carbon-nitrogen bonds > Acid-D-ammonia (or amine) ligases (amide synthases)

Reactions measured:
- 2 ATP + 2 H2O + 2 L-Glutamine + Cobyrinate <-> 2 ADP + 2 Phosphate + 2 L-Glutamate + Cob(II)yrinate a,c diamide
- 2 ADP + 2 H2O + 2 Glutamine <-> 2 Phosphate + 2 AMP + 2 Glutamate + Adenosyl cobyrinate a,c diamide
- 2 ATP + 2 H2O + 2 Glutamine <-> 2 ADP + 2 Phosphate + 2 Glutamate + Adenosyl cobyrinate a,c diamide
- 2 H2O + 2 GTP + 2 Glutamine <-> 2 Phosphate + 2 GDP + 2 Glutamate + Adenosyl cobyrinate a,c diamide
- 2 ATP + 2 H2O + 2 Glutamine + Cobyrinate <-> 2 ADP + 2 Phosphate + 2 Glutamate + Cobyrinate a,c-diamide
- 2 ADP + 2 H2O + 2 Glutamine + Cobyrinate <-> 2 Phosphate + 2 AMP + 2 Glutamate + Cobyrinate a,c-diamide
- H2O + GTP + Glutamine + Cobyrinate <-> Phosphate + Glutamate + Cobyrinate a,c-diamide
- 2 ATP + 2 H2O + 2 NH3 + Cobyrinate <-> 2 ADP + 2 Phosphate + Cobyrinate a,c-diamide
- 2 H2O + 2 GTP + 2 Glutamine + Cobyrinate <-> 2 Phosphate + 2 GDP + 2 Glutamate + Cobyrinate a,c-diamide